Category: Coxiella burnetii Infection
Organism: Homo sapiens
Source: DisGeNet, disease

Members (5):
1. DHCR24, FLOT1, HMGCR, LDLR, LSS